Budding Yeast Cell Cycle (SBML model, repository sybila/bn-ck-analysis)

Publication: PMID 23049686

It has been suggested that irreducible sets of states in Probabilistic Boolean Networks correspond to cellular phenotype. In this study, we identify such sets of states for each phase of the budding yeast cell cycle. We find that these “ergodic sets” underly the cyclin activity levels during each phase of the cell cycle. Our results compare to the observations made in several laboratory experiments as well as the results of differential equation models. Dynamical studies of this model: (i) indicate that under stochastic external signals the continuous oscillating waves of cyclin activity and the opposing waves of CKIs emerge from the logic of a Boolean-based regulatory network without the need for specific biochemical/kinetic parameters; (ii) suggest that the yeast cell cycle network is robust to the varying behavior of cell size (e.g., cell division under nitrogen deprived conditions); (iii) suggest the irreversibility of the Start signal is a function of logic of the G1 regulon, and changing the structure of the regulatory network can render start reversible.

Compartments: extracellular; cytosol

Species
- Start: symbol S_1; in extracellular; fixed. Represents the Start Checkpoint [1].
- BuddingCP: symbol S_4; in extracellular; fixed. Represents the Budding Checkpoint [1].
- SpindleCP: symbol S_7; in extracellular; fixed. Represents the Spindle Checkpoint [1].
- Size: symbol S_17; in extracellular; fixed. Represents the Cell Size Signal [1].
- Cln3: symbol S_2; in cytosol; initial 0; levels 0-1. G1/S-specific cyclin CLN3 (Saccharomyces cerevisiae)
- FEAR: symbol S_3; in cytosol; initial 0; levels 0-1. This node represents the FEAR Network [1]. Cdc fourteen early anaphase release-- a mitotic pathway (from Budding Yeast Cell Cycle 2009) [2]
- Swe1: symbol S_5; in cytosol; initial 0; levels 0-1. Swe1p [Saccharomyces cerevisiae S288c]
- MEN: symbol S_6; in cytosol; initial 0; levels 0-1. This node represents the MEN (miototic exit network) [1]. A mitotic pathway [2]
- Clb5: symbol S_8; in cytosol; initial 0; levels 0-1. S-phase entry cyclin-5 (Saccharomyces cerevisiae) UniProt ID: P30283
- Cln2: symbol S_9; in cytosol; initial 0; levels 0-1. Cln2p [Saccharomyces cerevisiae S288c]
- Cdc14: symbol S_10; in cytosol; initial 0; levels 0-1. Tyrosine-protein phosphatase CDC14 (Saccharomyces cerevisiae) UniProt ID: Q00684
- Cdc20: symbol S_11; in cytosol; initial 0; levels 0-1. APC/C activator protein CDC20 (Saccharomyces cerevisiae)
- Cdh1: symbol S_12; in cytosol; initial 0; levels 0-1. PC/C activator protein CDH1 (Saccharomyces cerevisiae) UniProt ID: P53197
- Yhp1: symbol S_13; in cytosol; initial 0; levels 0-1. Homeobox protein Yhp1p [
- Clb2: symbol S_14; in cytosol; initial 0; levels 0-1. Clb2p [Saccharomyces cerevisiae S288c]
- Sic1: symbol S_15; in cytosol; initial 0; levels 0-1. Protein SIC1 (Saccharomyces cerevisiae) UniProt ID: P38634
- SMBF: symbol S_16; in cytosol; initial 0; levels 0-1. The positive feedback loop that exists between Cln2 and SBFo is here termed SMBF [1].
- Swi5: symbol S_18; in cytosol; initial 0; levels 0-1. Transcriptional factor SWI5 (Saccharomyces cerevisiae) UniProt ID: P08153
- SFF: symbol S_19; in cytosol; initial 0; levels 0-1. Represents the yeast cell cycle transcription factor: Swi Five Factor [1]. Transcript factor complex including: Fkh2 and Ndd1 [2] Nuclear division defective protein 1 Uniprot AccessionID: Q08887 Fork head protein homolog 2 UniProt AccessionID: P4
- Whi5: symbol S_20; in cytosol; initial 0; levels 0-1. Whi5p [Saccharomyces cerevisiae S288c]

Logical rules
- Cln3: level 1 if S_17 = 1 and not (S_13 = 1); otherwise 0
   inputs: Size (activates), Yhp1 (inhibits)
   Cell size activates Cln3, while Yhp1 deactivates Cln3 and is dominant over the activity of Cln3 [1,2].
- FEAR: level 1 if S_11 = 1; otherwise 0
   inputs: Cdc20 (activates)
   Cdc20 activates the FEAR network [1,2].
- Swe1: level 1 if not (S_4 = 1) or not (S_4 = 1); otherwise 0
   inputs: BuddingCP (inhibits)
   Budding CP inhibits Swe1 [1,2,3,4].
- MEN: level 1 if S_3 = 1 and S_14 = 1; otherwise 0
   inputs: FEAR (activates), Clb2 (activates)
   FEAR activates MEN in the presence of Clb2 [1,2,3,4].
- Clb5: level 1 if S_16 = 1 and not (S_11 = 1 or S_15 = 1); otherwise 0
   inputs: Sic1 (inhibits), Cdc20 (inhibits), SMBF (activates)
   SMBF is an activator of Clb5. Sic1 and Cdc20 are independent inhibitors of Clb 5 and are dominant over SMBF [1] .
- Cln2: level 1 if S_16 = 1 and S_1 = 1; otherwise 0
   inputs: Start (activates), SMBF (activates)
   SMBF and START are both required to activate Cln 2 [1,2,3,4].
- Cdc14: level 1 if S_6 = 1 and S_3 = 1; otherwise 0
   inputs: FEAR (activates), MEN (activates)
   MEN activates Cdc14 when FEAR is also active [1,2,3].
- Cdc20: level 1 if S_7 = 1 and S_14 = 1 and S_19 = 1; otherwise 0
   inputs: SFF (activates), Clb2 (activates), SpindleCP (activates)
   SpindleCP activates Cdc20 when SFF and Clb2 are also active [1,2,3].
- Cdh1: level 1 if S_10 = 1 or not (S_9 = 1 or S_8 = 1 or S_10 = 1 or S_14 = 1); otherwise 0
   inputs: Cln2 (inhibits), Clb5 (inhibits), Cdc14 (activates), Clb2 (inhibits)
   Cdc14 activates Cdh1 while Clb2, Clb5 and Cln2 all deactivate Cdh1. The activity of Cdc14 is dominant over all negative regulators [1].
- Yhp1: level 1 if S_16 = 1; otherwise 0
   inputs: SMBF (activates)
   SMBF is a positive regulator of Yhp1 [1,2,3,4].
- Clb2: level 1 if S_19 = 1 and not (S_5 = 1 or S_12 = 1 and S_11 = 1 or S_11 = 1 and S_12 = 1) or not (S_15 = 1 or S_19 = 1 or S_12 = 1 or S_5 = 1 or S_11 = 1); otherwise 0
   inputs: Sic1 (inhibits), SFF (activates), Cdh1 (dual effect), Swe1 (inhibits), Cdc20 (dual effect)
   SFF activates Clb2. Swe1 and the joint action of Cdc20 and Cdh1 deactivate Clb2 and are dominant over the activity of SFF. Sic1 deactivates Clb2, but is not dominant over SFF [1].
- Sic1: level 1 if S_15 = 1 and not (S_8 = 1 and not (S_10 = 1) or S_9 = 1 and not (S_10 = 1) or S_14 = 1 and not (S_10 = 1)) or S_18 = 1 and not (S_8 = 1 and not (S_10 = 1) or S_9 = 1 and not (S_10 = 1) or S_14 = 1 and not (S_10 = 1)) or not (S_15 = 1 or S_9 = 1 or S_8 = 1 or S_10 = 1 or S_18 = 1 or S_14 = 1); otherwise 0
   inputs: Sic1 (activates), Cln2 (inhibits), Clb5 (inhibits), Cdc14 (activates), Swi5 (activates), Clb2 (inhibits)
   Sic1 is independently activated by itself and by Swi5. Cln2, Clb5, and Clb2 are all inhibitors of Sic1and are dominant over all activators. However, presence of Cdc14 stops the activity of the inhibitors [1].
- SMBF: level 1 if not (S_14 = 1 or S_20 = 1) or not (S_20 = 1 or S_14 = 1); otherwise 0
   inputs: Whi5 (inhibits), Clb2 (inhibits)
   Whi5, Clb2 and Yhp1 are each independent deactivators of SMBF. In the absence of inhibitors, SMBF is active [1].
- Swi5: level 1 if S_10 = 1 and not (S_18 = 1) and S_19 = 1 and not (S_14 = 1); otherwise 0
   inputs: SFF (activates), Cdc14 (activates), Swi5 (inhibits), Clb2 (inhibits)
   Cdc14 and SFF are required for activation of Swi5. This activation can only occur when Swi5 is inactive. Clb2 is an inhibitor of Swi5 and is dominant over the activators [1,2,3,4].
- SFF: level 1 if S_14 = 1; otherwise 0
   inputs: Clb2 (activates)
- Whi5: level 1 if not (S_9 = 1 and S_1 = 1 or S_2 = 1 and S_1 = 1) or not (S_9 = 1 or S_1 = 1 or S_2 = 1); otherwise 0
   inputs: Cln2 (inhibits), Start (activates), Cln3 (inhibits)
   START is a postive regulator of Whi5. Cln3 and Cln2 are both negative regulators of Whi5 and is dominant over START [1].